Reaction: 2 S-Adenosyl-L-methionine + 2,5-Diamino-6-(5'-triphosphoryl-3',4'-trihydroxy-2'-oxopentyl)- amino-4-oxopyrimidine <-> H2O + 2 S-Adenosyl-L-homocysteine + 6-(3'-Triphosphoryl-1'-methylglyceryl)-7-methyl-7,8-dihydrobiopterin (SABIO-RK)